Tetrahydrofolylpolyglutamate biosynthesis in Neurospora crassa (strain ATCC 24698 / 74-OR23-1A / CBS 708.71 / DSM 1257 / FGSC 987)

Class: Cofactor biosynthesis

Member: Folylpolyglutamate synthase, gene met-6, UniProt O13492, EC 6.3.2.17
  (6S)-5,6,7,8-tetrahydrofolyl-(gamma-L-Glu)(n) + L-glutamate + ATP = (6S)-5,6,7,8-tetrahydrofolyl-(gamma-L-Glu)(n+1) + ADP + phosphate + H(+) [RHEA:10580] PMID:7766162
  Cofactors: a monovalent cation
  Location: Mitochondrion inner membrane. Mitochondrion matrix. Cytoplasm
